OR10G3 (olfactory receptor, family 10, subfamily G, member 3)
Signalling relations curated in SPIKE. Organism: Homo sapiens.

- Member of: Olfactory receptors-F10 (family)